Pathway figure: Innate immune responses against ASFV infection
Paper: Host Innate and Adaptive Immunity Against African Swine Fever Virus Infection. Tianqi Zhang, et al. Vaccines (Basel). 2024 Nov;12(11). PMC11599025, F1
Candidate Homo sapiens genes, from OCR of the figure and alias matching: NLRP3, TLR4, TRAF3, JAK1, TYK2, JAK2, CGAS, MAVS, TLR7, TLR3, TLR8, IRF3, IRF9, STAT1, STAT2

Caption: Innate immune responses against ASFV infection. Upon invading its primary target cells, macrophages, ASFV is recognized by both cell surface and intracellular pattern recognition receptors. This recognition triggers a cascade of signals transmitted through various signaling pathways, activating transcription factors such as NF-κB and IRF3, which regulate the production of IFNs and inflammatory cytokines. When IFNs bind to their receptor complex, they induce multiple downstream signaling pathways, leading to a range of biological effects. The classical STAT1/STAT2 signaling complex interacts with ISRE elements in gene promoters, resulting in the induction of numerous interferon-stimulated genes (ISGs). Additionally, STAT1 homodimers can signal inflammatory responses. The NLRP3 signaling pathway is also activated, leading to pyroptosis in infected cells. During the transcription stage of ASFV infection, ASFV proteins (highlighted in red) inhibit the production of both IFNs and inflammatory cytokines. Notably, different ASFV strains exhibit varying effects on the antigen presentation function of macrophages. Created with BioRender.com
